Ortholog: ferritin heavy chain
KEGG ortholog K00522
Symbol: FTH1
EC: 1.16.3.1

Reactions catalysed:
  Oxygen + 4 Fe2+ + 4 H+ <=> 4 Fe3+ + 2 H2O (R00078)

Pathways:
  Porphyrin metabolism (map00860)
  Ferroptosis (map04216)
  Necroptosis (map04217)
  Mineral absorption (map04978)

Diseases:
  Hemochromatosis (H00211)
  Neurodegeneration with brain iron accumulation (H00833)

Functional classification:
  KEGG Orthology (KO) > Brite Hierarchies > Protein families: signaling and cellular processes > Exosome
  Enzymes > 1. Oxidoreductases > 1.16  Oxidizing metal ions > 1.16.3  With oxygen as acceptor > 1.16.3.1  ferroxidase
  Exosome > Exosomal proteins > Exosomal proteins of other body fluids (saliva and urine)
  Exosome > Exosomal proteins > Exosomal proteins of bladder cancer cells

Genes in model organisms:
  Homo sapiens (human): FTH1, FTMT
  Mus musculus (house mouse): Fth1
  Drosophila melanogaster (fruit fly): Fer1HCH, Fer3HCH
  Caenorhabditis elegans (nematode): ftn-1, ftn-2
  Arabidopsis thaliana (thale cress): FER4, FER2, FER3, FER1
  Rattus norvegicus (rat): Fth1, Fth1l1
  Danio rerio (zebrafish): fthl28, zgc:173594, fthl29, zgc:56095, fthl27, fth1b, fthl31, 558816, fthl30, fth1a
  Oryza sativa japonica (Japanese rice): 4351264, 9269178

Cross-references:
  GO: 0004322

References:
  Harrison PM and Arosio P. The ferritins: molecular properties, iron storage function and cellular regulation. Biochim Biophys Acta 1275:161-203 (1996) PMID:8695634
  Boyd D et al. Structural and functional relationships of human ferritin H and L chains deduced from cDNA clones. J Biol Chem 260:11755-61 (1985) PMID:3840162
